Candidate Homo sapiens genes, from OCR of the figure and alias matching: KEAP1, GABPA, NFE2L2, MAF, MAFA, MAFB, MAFF, MAFG, MAFK, GPX1, GPX2, GPX3, GPX4, GPX5, GPX6, GPX7, GPX8, SOD1, SOD2, SOD3, SLCO6A1, GSTK1, GSTA1, GSTA2, GSTA3, GSTA4, GSTA5, GSTM1, GSTM2, GSTM3, GSTM4, GSTM5, GSTO1, GSTO2, GSTP1, GSTT1, GSTT2, GSTZ1, GSTT2B, HMOX1, FAM20C, NFKB1, NOS2, ISYNA1, PTGS2, IL6

Caption: Two pathways affecting the relationship between oxidative stress and tumors: the NF-κB signaling pathway and the Nrf-2 pathway
Paper: Recent status and trends regarding oxidative stress in gliomas (2013 - 2025): a systematic review and bibliometric analysis. Yijun Zeng, et al. Front Oncol. 2025;15(NA). PMC12122519, F11
Pathway figure: Recent status and trends regarding oxidative stress in gliomas (2013 - 2025): a systematic review and bibliometric analysis
